# Landomycin H
KEGG compound C18683

Properties:
- Formula: C25H24O8
- Exact mass: 452.1471
- Mol weight: 452.45

Reactions:
- 11-Deoxylandomycinone <=> Landomycin H (R09347)
- Landomycin H <=> 8-D-Olivosyl-landomycin (R09357)

Pathways:
- Biosynthesis of type II polyketide products (map01057)
- Biosynthesis of secondary metabolites (map01110)

Classification:
- Lipids > PK  Polyketides > PK08 Angucyclines
- Glycosides > O-glycosides > Anthraquinone glycosides

Cross-references:
- PubChem: 124489357
